Organism: Homo sapiens

Complexes listed under this subunit:
- Ryanodine 1 complex: [this subunit] [ComplexPortal; PMID 20961976, 15276012, 14755292, 22822064, 18003898, 16084392]

Subunit: RYR1